hsa-miR-19b-2*
Organism: Homo sapiens
Identifier: MIMAT0004492

Regulation collected from pathway and interaction resources:
1. E2F1 (Transcription factor E2F1) regulates transcription of hsa-miR-19b-2* [TransmiR; PMID 19034270]
2. ESR1 (Estrogen receptor) induces transcription of hsa-miR-19b-2* [TransmiR; PMID 19706389]
3. MAX (Protein max) induces transcription of hsa-miR-19b-2* [TransmiR; PMID 20080637]
4. MITF (Microphthalmia-associated transcription factor) regulates transcription of hsa-miR-19b-2* [TransmiR; PMID 19056895]
5. MYCN (N-myc proto-oncogene protein) induces transcription of hsa-miR-19b-2* [TransmiR; PMID 20080637]
6. RUNX1 (Runt-related transcription factor 1) represses transcription of hsa-miR-19b-2* [TransmiR; PMID 17589498]
7. SOX2 (Transcription factor SOX-2) induces transcription of hsa-miR-19b-2* [TransmiR; PMID 25156079]